Organism: Corynebacterium urealyticum (strain ATCC 43042 / DSM 7109)

Sub-pathway: AMP from IMP
Step 1 of 2: Adenylosuccinate synthetase, gene purA (cu1780), UniProt B1VHT9, EC 6.3.4.4
  IMP + L-aspartate + GTP = N(6)-(1,2-dicarboxyethyl)-AMP + GDP + phosphate + 2 H(+) [RHEA:15753]
  Cofactors: Mg(2+)
  Location: Cytoplasm
  Evidence for the pathway: by sequence model

Pathway: AMP biosynthesis via de novo pathway (purine metabolism) in Corynebacterium urealyticum (strain ATCC 43042 / DSM 7109).
